ETS2-ETS1 complex

Organism: Homo sapiens

Subunits
Protein C-ets-1 (ETS1, UniProt P14921). Transcription factor. Directly controls the expression of cytokine and chemokine genes in a wide variety of different cellular contexts. May control the differentiation, survival and proliferation of lymphoid cells. May also regulate angiogenesis through regulation of expression of genes controlling endothelial cell migration and invasion.
Protein C-ets-2 (ETS2, UniProt P15036). Transcription factor activating transcription. Binds specifically the DNA GGAA/T core motif (Ets-binding site or EBS) in gene promoters and stimulates transcription.